Reaction: 2-hydroxyphenazine-1-carboxylic acid + NADP(+) + H2O = 2 H(+) + O2 + NADPH + phenazine-1-carboxylate
Mass and charge balanced.
Compounds:
- 2-hydroxyphenazine-1-carboxylic acid (MNXM1372619; chebi:198277), C13H8N2O3, charge 0, SMILES O=C(O)C1=C2N=C3C=CC=CC3=NC2=CC=C1O
- NADP(+) (MNXM5; chebi:58349), C21H25N7O17P3, charge -3, SMILES NC(=O)C1=CC=C[N+]([C@@H]2O[C@H](COP(=O)([O-])OP(=O)([O-])OC[C@H]3O[C@@H](N4C=NC5=C4N=CN=C5N)[C@H](OP(=O)([O-])[O-])[C@@H]3O)[C@@H](O)[C@H]2O)=C1
- H2O (WATER; mnx:WATER), H2O, charge 0, SMILES [H]O[H]
- H(+) (MNXM1; mnx:PROTON), H, charge 1, SMILES [H+]
- O2 (MNXM735438; chebi:15379), O2, charge 0, SMILES O=O
- NADPH (MNXM738702; chebi:57783), C21H26N7O17P3, charge -4, SMILES NC(=O)C1=CN([C@@H]2O[C@H](COP(=O)([O-])OP(=O)([O-])OC[C@H]3O[C@@H](N4C=NC5=C4N=CN=C5N)[C@H](OP(=O)([O-])[O-])[C@@H]3O)[C@@H](O)[C@H]2O)C=CC1
- phenazine-1-carboxylate (MNXM9013; chebi:62248), C13H7N2O2, charge -1, SMILES O=C([O-])C1=C2N=C3C=CC=CC3=NC2=CC=C1

The same reaction in each source database:
- ModelSEED: NADPH + O2 + H+ + phenazine-1-carboxylic acid = H2O + NADP + 1-phenazinecarboxylic acid, 2-hydroxy

Names: RXN-9065.c.metaexp.NADP_NADPH

Source identifiers: ModelSEED rxn37404
MetaNetX MNXR182332
